Network: KSHV vIRF1/3 to p21-cell cycle G1/S
KEGG network element N00167, Homo sapiens
Type: Pathogen

[Definition]
(vIRF1,vIRF3) -| TP53

[Steps]
Step 1: (vIRF1,vIRF3) inhibits TP53.

[Perturbants]
K21653 (vIRF1)  vIRF1; KSHV interferon regulatory factor-like protein 1
K21652 (vIRF3)  vIRF3; KSHV interferon regulatory factor-like protein 3

[Genes]
TP53; tumor protein p53 (GeneID 7157)

[Network maps]
Cell cycle (cancer) (nt06230)
Kaposi sarcoma-associated herpesvirus (KSHV) (nt06164)

[Pathways]
Kaposi sarcoma-associated herpesvirus infection (hsa05167)

[Diseases]
Kaposi sarcoma (H00041)

[References]
Cai Q et al. Molecular biology of Kaposi's sarcoma-associated herpesvirus and related oncogenesis. Adv Virus Res 78:87-142 (2010) doi:10.1016/B978-0-12-385032-4.00003-3
